MNXR165758: inulosucrase

Reaction: [(2->1)-beta-D-fructosyl](n) + sucrose = [(2->1)-beta-D-fructosyl](n+1) + D-glucose
Not balanced or not checked.
Compounds:
- [(2->1)-beta-D-fructosyl](n) (MNXM1088773; rheaP:10036)
- sucrose (MNXM1104180; chebi:17992), C12H22O11, charge 0, SMILES OC[C@H]1O[C@@](CO)(O[C@H]2O[C@H](CO)[C@@H](O)[C@H](O)[C@H]2O)[C@@H](O)[C@@H]1O
- [(2->1)-beta-D-fructosyl](n+1) (MNXM1088885; rheaP:14296)
- D-glucose (MNXM1364061; chebi:4167), C6H12O6, charge 0, SMILES OC[C@H]1OC(O)[C@H](O)[C@@H](O)[C@@H]1O
EC numbers: 2.4.1.9 (inulosucrase)

The same reaction in each source database:
- Rhea 15745: [(2->1)-beta-D-fructosyl](n) + sucrose = [(2->1)-beta-D-fructosyl](n+1) + D-glucose
